Regulon: SufR regulon
Organism: Cyanothece sp. ATCC 51142
Source: RegPrecise 3
Regulator type: Transcription factor
Regulation mode: repressor
Size: 6 genes in 4 operons
Method: comparative genomics reconstruction; positions are relative to the first gene's start codon
Biological process: Iron-sulfur cluster biogenesis
Effector: Iron-sulfur cluster redox state
Regulator family: [Other]
Regulator locus tag: cce_0683
Regulog: SufR - Cyanobacteria

Regulated operons:
- sufR. Sites: TAAAACAACATTTATGTTTCTTTA at -149 (score 5.7); ATTAACAACTCAATTGTTGTCAAA at -109 (score 5.7). Genes: sufR (cce_0683): Iron-sulfur cluster biogenesis regulator SufR in Cyanobacteria.
- nifJ. Site: AAAAACAACCCTAATGTTGTGTTA at -133 (score 5.6). Genes: nifJ (cce_0953): Pyruvate oxidoreductase.
- sufB-sufC. Sites: TTTGACAACAATTGAGTTGTTAAT at -155 (score 4.8); TAAAGAAACATAAATGTTGTTTTA at -115 (score 5.8). Genes: sufB (cce_0685): Iron-sulfur assembly protein; sufC (cce_0686): Iron-sulfur assembly ATPase.
- sufD-sufS. Site: TTTAACAACATTTTTGTTGCTAAA at -137 (score 5.8). Genes: sufD (cce_1005): Iron-sulfur assembly protein; sufS (cce_1004): Cysteine desulfurase (EC 2.8.1.7).
